N(6),N(6),N(6)-trimethyl-L-lysyl(37)-[histone H3] (cpd43142) in ModelSEED biochemistry

Formed in:
- 3 S-Adenosyl-L-methionine + L-lysyl(37)-[histone H3] <=> 3 S-Adenosyl-homocysteine + 3 H+ + N(6),N(6),N(6)-trimethyl-L-lysyl(37)-[histone H3] (rxn56241)
- S-Adenosyl-L-methionine + N(6),N(6)-dimethyl-L-lysyl(37)-[histone H3] <=> S-Adenosyl-homocysteine + H+ + N(6),N(6),N(6)-trimethyl-L-lysyl(37)-[histone H3] (rxn56244)